A KEGG ortholog group

[Functional classification]
- KEGG Orthology (KO) > Not Included in Pathway or Brite > Unclassified: metabolism > Enzymes with EC numbers
- Enzymes > 1. Oxidoreductases > 1.2  Acting on the aldehyde or oxo group of donors > 1.2.1  With NAD+ or NADP+ as acceptor > 1.2.1.98  this ortholog

The ortholog described above: 2-hydroxy-2-methylpropanal dehydrogenase
KEGG ortholog K20928
Symbol: mpdC
EC: 1.2.1.98

[Cross-references]
- COG: COG1012

[References]
- Lopes Ferreira N et al. Genes involved in the methyl tert-butyl ether (MTBE) metabolic pathway of Mycobacterium austroafricanum IFP 2012. Microbiology 152:1361-74 (2006) doi:10.1099/mic.0.28585-0
